CCAMK
Lilium longiflorum, iPTMnet

Note: the organism is that of the substrates

Substrates (phosphorylation sites) (1):
- CCAMK: T267 (UniProt); PMID 11399751
